# Cardiolipin synthase (CRD1, YDL142C, UniProt Q07560); also called CLS (part 13 of 13)

Organism: Saccharomyces cerevisiae S288C

## Metabolites
CL(15:0/15:1(11Z)/16:1(9Z)/26:0); CL(15:0/15:1(11Z)/16:1(9Z)/26:1(11Z)); CL(15:0/15:1(11Z)/16:1(9Z)/26:1(9Z)); CL(15:0/15:1(11Z)/18:0/18:0); CL(15:0/15:1(11Z)/18:0/18:1(11Z)); CL(15:0/15:1(11Z)/18:0/18:1(9Z)); CL(15:0/15:1(11Z)/18:0/20:0); CL(15:0/15:1(11Z)/18:0/20:1(11Z)); CL(15:0/15:1(11Z)/18:0/20:1(13Z)); CL(15:0/15:1(11Z)/18:0/22:0); CL(15:0/15:1(11Z)/18:0/22:1(11Z)); CL(15:0/15:1(11Z)/18:0/22:1(9Z)); CL(15:0/15:1(11Z)/18:0/24:0); CL(15:0/15:1(11Z)/18:0/24:1(11Z)); CL(15:0/15:1(11Z)/18:0/24:1(9Z)); CL(15:0/15:1(11Z)/18:1(11Z)/18:1(11Z)); CL(15:0/15:1(11Z)/18:1(11Z)/18:1(9Z)); CL(15:0/15:1(11Z)/18:1(11Z)/20:0); CL(15:0/15:1(11Z)/18:1(11Z)/20:1(11Z)); CL(15:0/15:1(11Z)/18:1(11Z)/20:1(13Z)); CL(15:0/15:1(11Z)/18:1(11Z)/22:0); CL(15:0/15:1(11Z)/18:1(11Z)/22:1(11Z)); CL(15:0/15:1(11Z)/18:1(11Z)/22:1(9Z)); CL(15:0/15:1(11Z)/18:1(11Z)/24:0); CL(15:0/15:1(11Z)/18:1(11Z)/24:1(11Z)); CL(15:0/15:1(11Z)/18:1(11Z)/24:1(9Z)); CL(15:0/15:1(11Z)/18:1(9Z)/18:1(11Z)); CL(15:0/15:1(11Z)/18:1(9Z)/18:1(9Z)); CL(15:0/15:1(11Z)/18:1(9Z)/20:0); CL(15:0/15:1(11Z)/18:1(9Z)/20:1(11Z)); CL(15:0/15:1(11Z)/18:1(9Z)/20:1(13Z)); CL(15:0/15:1(11Z)/18:1(9Z)/22:0); CL(15:0/15:1(11Z)/18:1(9Z)/22:1(11Z)); CL(15:0/15:1(11Z)/18:1(9Z)/22:1(9Z)); CL(15:0/15:1(11Z)/18:1(9Z)/24:0); CL(15:0/15:1(11Z)/18:1(9Z)/24:1(11Z)); CL(15:0/15:1(11Z)/18:1(9Z)/24:1(9Z)); CL(15:0/15:1(11Z)/20:0/20:0); CL(15:0/15:1(11Z)/20:0/20:1(11Z)); CL(15:0/15:1(11Z)/20:0/20:1(13Z)); CL(15:0/15:1(11Z)/20:0/22:0); CL(15:0/15:1(11Z)/20:0/22:1(11Z)); CL(15:0/15:1(11Z)/20:0/22:1(9Z)); CL(15:0/15:1(11Z)/20:1(11Z)/20:1(11Z)); CL(15:0/15:1(11Z)/20:1(11Z)/20:1(13Z)); CL(15:0/15:1(11Z)/20:1(11Z)/22:0); CL(15:0/15:1(11Z)/20:1(11Z)/22:1(11Z)); CL(15:0/15:1(11Z)/20:1(11Z)/22:1(9Z)); CL(15:0/15:1(11Z)/20:1(13Z)/20:1(11Z)); CL(15:0/15:1(11Z)/20:1(13Z)/20:1(13Z)); CL(15:0/15:1(11Z)/20:1(13Z)/22:0); CL(15:0/15:1(11Z)/20:1(13Z)/22:1(11Z)); CL(15:0/15:1(11Z)/20:1(13Z)/22:1(9Z)); CL(15:0/15:1(9Z)/15:0/15:1(11Z)); CL(15:0/15:1(9Z)/15:0/15:1(9Z)); CL(15:0/15:1(9Z)/15:1(11Z)/15:1(11Z)); CL(15:0/15:1(9Z)/15:1(11Z)/15:1(9Z)); CL(15:0/15:1(9Z)/15:1(11Z)/23:1(11Z)); CL(15:0/15:1(9Z)/15:1(11Z)/23:1(9Z)); CL(15:0/15:1(9Z)/15:1(11Z)/25:0); CL(15:0/15:1(9Z)/15:1(11Z)/25:1(11Z)); CL(15:0/15:1(9Z)/15:1(11Z)/25:1(9Z)); CL(15:0/15:1(9Z)/15:1(11Z)/27:0); CL(15:0/15:1(9Z)/15:1(11Z)/27:1(11Z)); CL(15:0/15:1(9Z)/15:1(11Z)/27:1(9Z)); CL(15:0/15:1(9Z)/15:1(9Z)/15:1(11Z)); CL(15:0/15:1(9Z)/15:1(9Z)/15:1(9Z)); CL(15:0/15:1(9Z)/15:1(9Z)/23:1(11Z)); CL(15:0/15:1(9Z)/15:1(9Z)/23:1(9Z)); CL(15:0/15:1(9Z)/15:1(9Z)/25:0); CL(15:0/15:1(9Z)/15:1(9Z)/25:1(11Z)); CL(15:0/15:1(9Z)/15:1(9Z)/25:1(9Z)); CL(15:0/15:1(9Z)/15:1(9Z)/27:0); CL(15:0/15:1(9Z)/15:1(9Z)/27:1(11Z)); CL(15:0/15:1(9Z)/15:1(9Z)/27:1(9Z)); CL(15:0/15:1(9Z)/16:0/16:0); CL(15:0/15:1(9Z)/16:0/16:1(11Z)); CL(15:0/15:1(9Z)/16:0/16:1(9Z)); CL(15:0/15:1(9Z)/16:0/18:0); CL(15:0/15:1(9Z)/16:0/18:1(11Z)); CL(15:0/15:1(9Z)/16:0/18:1(9Z)); CL(15:0/15:1(9Z)/16:0/20:0); CL(15:0/15:1(9Z)/16:0/20:1(11Z)); CL(15:0/15:1(9Z)/16:0/20:1(13Z)); CL(15:0/15:1(9Z)/16:0/22:0); CL(15:0/15:1(9Z)/16:0/22:1(11Z)); CL(15:0/15:1(9Z)/16:0/22:1(9Z)); CL(15:0/15:1(9Z)/16:0/24:0); CL(15:0/15:1(9Z)/16:0/24:1(11Z)); CL(15:0/15:1(9Z)/16:0/24:1(9Z)); CL(15:0/15:1(9Z)/16:0/26:0); CL(15:0/15:1(9Z)/16:0/26:1(11Z)); CL(15:0/15:1(9Z)/16:0/26:1(9Z)); CL(15:0/15:1(9Z)/16:1(11Z)/16:1(11Z)); CL(15:0/15:1(9Z)/16:1(11Z)/16:1(9Z)); CL(15:0/15:1(9Z)/16:1(11Z)/18:0); CL(15:0/15:1(9Z)/16:1(11Z)/18:1(11Z)); CL(15:0/15:1(9Z)/16:1(11Z)/18:1(9Z)); CL(15:0/15:1(9Z)/16:1(11Z)/20:0); CL(15:0/15:1(9Z)/16:1(11Z)/20:1(11Z)); CL(15:0/15:1(9Z)/16:1(11Z)/20:1(13Z)); CL(15:0/15:1(9Z)/16:1(11Z)/22:0); CL(15:0/15:1(9Z)/16:1(11Z)/22:1(11Z)); CL(15:0/15:1(9Z)/16:1(11Z)/22:1(9Z)); CL(15:0/15:1(9Z)/16:1(11Z)/24:0); CL(15:0/15:1(9Z)/16:1(11Z)/24:1(11Z)); CL(15:0/15:1(9Z)/16:1(11Z)/24:1(9Z)); CL(15:0/15:1(9Z)/16:1(11Z)/26:0); CL(15:0/15:1(9Z)/16:1(11Z)/26:1(11Z)); CL(15:0/15:1(9Z)/16:1(11Z)/26:1(9Z)); CL(15:0/15:1(9Z)/16:1(9Z)/16:1(11Z)); CL(15:0/15:1(9Z)/16:1(9Z)/16:1(9Z)); CL(15:0/15:1(9Z)/16:1(9Z)/18:0); CL(15:0/15:1(9Z)/16:1(9Z)/18:1(11Z)); CL(15:0/15:1(9Z)/16:1(9Z)/18:1(9Z)); CL(15:0/15:1(9Z)/16:1(9Z)/20:0); CL(15:0/15:1(9Z)/16:1(9Z)/20:1(11Z)); CL(15:0/15:1(9Z)/16:1(9Z)/20:1(13Z)); CL(15:0/15:1(9Z)/16:1(9Z)/22:0); CL(15:0/15:1(9Z)/16:1(9Z)/22:1(11Z)); CL(15:0/15:1(9Z)/16:1(9Z)/22:1(9Z)); CL(15:0/15:1(9Z)/16:1(9Z)/24:0); CL(15:0/15:1(9Z)/16:1(9Z)/24:1(11Z)); CL(15:0/15:1(9Z)/16:1(9Z)/24:1(9Z)); CL(15:0/15:1(9Z)/16:1(9Z)/26:0); CL(15:0/15:1(9Z)/16:1(9Z)/26:1(11Z)); CL(15:0/15:1(9Z)/16:1(9Z)/26:1(9Z)); CL(15:0/15:1(9Z)/18:0/18:0); CL(15:0/15:1(9Z)/18:0/18:1(11Z)); CL(15:0/15:1(9Z)/18:0/18:1(9Z)); CL(15:0/15:1(9Z)/18:0/20:0); CL(15:0/15:1(9Z)/18:0/20:1(11Z)); CL(15:0/15:1(9Z)/18:0/20:1(13Z)); CL(15:0/15:1(9Z)/18:0/22:0); CL(15:0/15:1(9Z)/18:0/22:1(11Z)); CL(15:0/15:1(9Z)/18:0/22:1(9Z)); CL(15:0/15:1(9Z)/18:0/24:0); CL(15:0/15:1(9Z)/18:0/24:1(11Z)); CL(15:0/15:1(9Z)/18:0/24:1(9Z)); CL(15:0/15:1(9Z)/18:1(11Z)/18:1(11Z)); CL(15:0/15:1(9Z)/18:1(11Z)/18:1(9Z)); CL(15:0/15:1(9Z)/18:1(11Z)/20:0); CL(15:0/15:1(9Z)/18:1(11Z)/20:1(11Z)); CL(15:0/15:1(9Z)/18:1(11Z)/20:1(13Z)); CL(15:0/15:1(9Z)/18:1(11Z)/22:0); CL(15:0/15:1(9Z)/18:1(11Z)/22:1(11Z)); CL(15:0/15:1(9Z)/18:1(11Z)/22:1(9Z)); CL(15:0/15:1(9Z)/18:1(11Z)/24:0); CL(15:0/15:1(9Z)/18:1(11Z)/24:1(11Z)); CL(15:0/15:1(9Z)/18:1(11Z)/24:1(9Z)); CL(15:0/15:1(9Z)/18:1(9Z)/18:1(11Z)); CL(15:0/15:1(9Z)/18:1(9Z)/18:1(9Z)); CL(15:0/15:1(9Z)/18:1(9Z)/20:0); CL(15:0/15:1(9Z)/18:1(9Z)/20:1(11Z)); CL(15:0/15:1(9Z)/18:1(9Z)/20:1(13Z)); CL(15:0/15:1(9Z)/18:1(9Z)/22:0); CDP-DG(10:0/20:0); CDP-DG(10:0/20:1(11Z)); CDP-DG(10:0/20:1(13Z)); CDP-DG(10:0/22:0); CDP-DG(10:0/22:1(9Z)); CDP-DG(10:0/23:1(11Z)); CDP-DG(10:0/23:1(9Z)); CDP-DG(10:0/24:0); CDP-DG(10:0/24:1(11Z)); CDP-DG(10:0/24:1(9Z)); CDP-DG(10:0/25:0); CDP-DG(10:0/25:1(11Z)); CDP-DG(10:0/25:1(9Z)); CDP-DG(10:0/26:0); CDP-DG(10:0/26:1(11Z)); CDP-DG(10:0/26:1(9Z)); CDP-DG(10:0/28:0); CDP-DG(10:0/30:0); CDP-DG(12:0/18:0); CDP-DG(12:0/18:1(11Z)); CDP-DG(12:0/18:1(9Z)); CDP-DG(12:0/20:0); CDP-DG(12:0/20:1(11Z)); CDP-DG(12:0/20:1(13Z)); CDP-DG(12:0/22:0); CDP-DG(12:0/22:1(9Z)); CDP-DG(12:0/23:1(11Z)); CDP-DG(12:0/23:1(9Z)); CDP-DG(12:0/24:0); CDP-DG(12:0/24:1(11Z)); CDP-DG(12:0/24:1(9Z)); CDP-DG(12:0/26:0); CDP-DG(12:0/26:1(11Z)); CDP-DG(12:0/26:1(9Z)); CDP-DG(12:0/28:0); CDP-DG(12:0/28:1(11Z)); CDP-DG(12:0/28:1(9Z)); CDP-DG(12:0/30:0); CDP-DG(14:0/14:0); CDP-DG(14:0/15:0); CDP-DG(14:0/16:0); CDP-DG(14:0/16:1(11Z)); CDP-DG(14:0/16:1(9Z)); CDP-DG(14:0/18:0); CDP-DG(14:0/18:1(11Z)); CDP-DG(14:0/18:1(9Z)); CDP-DG(14:0/20:0); CDP-DG(14:0/20:1(11Z)); CDP-DG(14:0/20:1(13Z)); CDP-DG(14:0/22:0); CDP-DG(14:0/22:1(9Z)); CDP-DG(14:0/24:0); CDP-DG(14:0/24:1(11Z)); CDP-DG(14:0/24:1(9Z)); CDP-DG(14:0/26:0); CDP-DG(14:0/26:1(11Z)); CDP-DG(14:0/26:1(9Z)); CDP-DG(14:0/28:0); CDP-DG(14:0/28:1(11Z)); CDP-DG(14:0/28:1(9Z)); CDP-DG(14:0/30:0); CDP-DG(14:1(11Z)/16:0); CDP-DG(14:1(11Z)/16:1(11Z)); CDP-DG(14:1(11Z)/16:1(9Z)); CDP-DG(14:1(11Z)/18:0); CDP-DG(14:1(11Z)/18:1(11Z)); CDP-DG(14:1(11Z)/18:1(9Z)); CDP-DG(14:1(11Z)/20:0); CDP-DG(14:1(11Z)/20:1(11Z)); CDP-DG(14:1(11Z)/20:1(13Z)); CDP-DG(14:1(11Z)/22:0); CDP-DG(14:1(11Z)/22:1(9Z)); CDP-DG(14:1(11Z)/24:0); CDP-DG(14:1(11Z)/24:1(11Z)); CDP-DG(14:1(11Z)/24:1(9Z)); CDP-DG(14:1(11Z)/26:0); CDP-DG(14:1(11Z)/26:1(11Z)); CDP-DG(14:1(11Z)/26:1(9Z)); CDP-DG(14:1(11Z)/28:0); CDP-DG(14:1(11Z)/28:1(11Z)); CDP-DG(14:1(11Z)/28:1(9Z)); CDP-DG(14:1(11Z)/30:0); CDP-DG(14:1(9Z)/16:0); CDP-DG(14:1(9Z)/16:1(11Z)); CDP-DG(14:1(9Z)/16:1(9Z)); CDP-DG(14:1(9Z)/18:0); CDP-DG(14:1(9Z)/18:1(11Z)); CDP-DG(14:1(9Z)/18:1(9Z)); CDP-DG(14:1(9Z)/20:0); CDP-DG(14:1(9Z)/20:1(11Z)); CDP-DG(14:1(9Z)/20:1(13Z)); CDP-DG(14:1(9Z)/22:0); CDP-DG(14:1(9Z)/22:1(9Z)); CDP-DG(14:1(9Z)/24:0); CDP-DG(14:1(9Z)/24:1(11Z)); CDP-DG(14:1(9Z)/24:1(9Z)); CDP-DG(14:1(9Z)/26:0); CDP-DG(14:1(9Z)/26:1(11Z)); CDP-DG(14:1(9Z)/26:1(9Z)); CDP-DG(14:1(9Z)/28:0); CDP-DG(14:1(9Z)/28:1(11Z)); CDP-DG(14:1(9Z)/28:1(9Z)); CDP-DG(14:1(9Z)/30:0); CDP-DG(15:0/15:0); CDP-DG(15:0/15:1(11Z)); CDP-DG(15:0/15:1(9Z)); CDP-DG(15:0/16:0); CDP-DG(15:0/16:1(11Z)); CDP-DG(15:0/16:1(9Z)); CDP-DG(15:0/18:0); CDP-DG(15:0/18:1(11Z)); CDP-DG(15:0/18:1(9Z)); CDP-DG(15:0/20:0); CDP-DG(15:0/20:1(11Z)); CDP-DG(15:0/20:1(13Z)); CDP-DG(15:0/22:0); CDP-DG(15:0/22:1(9Z)); CDP-DG(15:0/23:1(11Z)); CDP-DG(15:0/23:1(9Z)); CDP-DG(15:0/24:0); CDP-DG(15:0/24:1(11Z)); CDP-DG(15:0/24:1(9Z)); CDP-DG(15:0/25:0); CDP-DG(15:0/25:1(11Z)); CDP-DG(15:0/25:1(9Z)); CDP-DG(15:0/26:0); CDP-DG(15:0/26:1(11Z)); CDP-DG(15:0/26:1(9Z)); CDP-DG(15:0/27:0); CDP-DG(15:0/27:1(11Z)); CDP-DG(15:0/27:1(9Z)); CDP-DG(15:0/28:0); CDP-DG(15:0/28:1(11Z)); CDP-DG(15:0/28:1(9Z)); CDP-DG(15:0/29:0); CDP-DG(15:0/30:0); CDP-DG(15:1(11Z)/15:1(11Z)); CDP-DG(15:1(11Z)/15:1(9Z)); CDP-DG(15:1(11Z)/16:0); CDP-DG(15:1(11Z)/16:1(11Z)); CDP-DG(15:1(11Z)/16:1(9Z)); CDP-DG(15:1(11Z)/18:0); CDP-DG(15:1(11Z)/18:1(11Z)); CDP-DG(15:1(11Z)/18:1(9Z)); CDP-DG(15:1(11Z)/20:0); CDP-DG(15:1(11Z)/20:1(11Z)); CDP-DG(15:1(11Z)/20:1(13Z)); CDP-DG(15:1(11Z)/22:0); CDP-DG(15:1(11Z)/22:1(9Z)); CDP-DG(15:1(11Z)/23:1(11Z)); CDP-DG(15:1(11Z)/23:1(9Z)); CDP-DG(15:1(11Z)/24:0); CDP-DG(15:1(11Z)/24:1(11Z)); CDP-DG(15:1(11Z)/24:1(9Z)); CDP-DG(15:1(11Z)/25:0); CDP-DG(15:1(11Z)/25:1(11Z)); CDP-DG(15:1(11Z)/25:1(9Z)); CDP-DG(15:1(11Z)/26:0); CDP-DG(15:1(11Z)/26:1(11Z)); CDP-DG(15:1(11Z)/26:1(9Z)); CDP-DG(15:1(11Z)/27:0); CDP-DG(15:1(11Z)/27:1(11Z)); CDP-DG(15:1(11Z)/27:1(9Z)); CDP-DG(15:1(11Z)/28:0); CDP-DG(15:1(11Z)/28:1(11Z)); CDP-DG(15:1(11Z)/28:1(9Z)); CDP-DG(15:1(11Z)/29:0); CDP-DG(15:1(11Z)/30:0); CDP-DG(15:1(9Z)/15:1(11Z)); CDP-DG(15:1(9Z)/15:1(9Z)); CDP-DG(15:1(9Z)/16:0); CDP-DG(15:1(9Z)/16:1(11Z)); CDP-DG(15:1(9Z)/16:1(9Z)); CDP-DG(15:1(9Z)/18:0); CDP-DG(15:1(9Z)/18:1(11Z)); CDP-DG(15:1(9Z)/18:1(9Z)); CDP-DG(15:1(9Z)/20:0); CDP-DG(15:1(9Z)/20:1(11Z)); CDP-DG(15:1(9Z)/20:1(13Z)); CDP-DG(15:1(9Z)/22:0); CDP-DG(15:1(9Z)/22:1(9Z)); CDP-DG(15:1(9Z)/23:1(11Z)); CDP-DG(15:1(9Z)/23:1(9Z)); CDP-DG(15:1(9Z)/24:0); CDP-DG(15:1(9Z)/24:1(11Z)); CDP-DG(15:1(9Z)/24:1(9Z)); CDP-DG(15:1(9Z)/25:0); CDP-DG(15:1(9Z)/25:1(11Z)); CDP-DG(15:1(9Z)/25:1(9Z)); CDP-DG(15:1(9Z)/26:0); CDP-DG(15:1(9Z)/26:1(11Z)); CDP-DG(15:1(9Z)/26:1(9Z)); CDP-DG(15:1(9Z)/27:0); CDP-DG(15:1(9Z)/27:1(11Z)); CDP-DG(15:1(9Z)/27:1(9Z)); CDP-DG(15:1(9Z)/28:0); CDP-DG(15:1(9Z)/28:1(11Z)); CDP-DG(15:1(9Z)/28:1(9Z)); CDP-DG(15:1(9Z)/29:0); CDP-DG(15:1(9Z)/30:0); CDP-DG(16:0/16:0); CDP-DG(16:0/16:1(11Z)); CDP-DG(16:0/16:1(9Z)); CDP-DG(16:0/18:0); CDP-DG(16:0/18:1(11Z)); CDP-DG(16:0/18:1(9Z)); CDP-DG(16:0/20:0); CDP-DG(16:0/20:1(11Z)); CDP-DG(16:0/20:1(13Z)); CDP-DG(16:0/22:0); CDP-DG(16:0/22:1(9Z)); CDP-DG(16:0/23:1(11Z)); CDP-DG(16:0/23:1(9Z)); CDP-DG(16:0/24:0); CDP-DG(16:0/24:1(11Z)); CDP-DG(16:0/24:1(9Z)); CDP-DG(16:0/25:0); CDP-DG(16:0/25:1(11Z)); CDP-DG(16:0/25:1(9Z)); CDP-DG(16:0/26:0); CDP-DG(16:0/26:1(11Z)); CDP-DG(16:0/26:1(9Z)); CDP-DG(16:0/27:0); CDP-DG(16:0/27:1(11Z)); CDP-DG(16:0/27:1(9Z)); CDP-DG(16:0/28:0); CDP-DG(16:0/28:1(11Z)); CDP-DG(16:0/28:1(9Z)); CDP-DG(16:0/29:0); CDP-DG(16:0/30:0); CDP-DG(16:1(11Z)/16:1(11Z)); CDP-DG(16:1(11Z)/16:1(9Z)); CDP-DG(16:1(11Z)/18:0); CDP-DG(16:1(11Z)/18:1(11Z)); CDP-DG(16:1(11Z)/18:1(9Z)); CDP-DG(16:1(11Z)/20:0); CDP-DG(16:1(11Z)/20:1(11Z)); CDP-DG(16:1(11Z)/20:1(13Z)); CDP-DG(16:1(11Z)/22:0); CDP-DG(16:1(11Z)/22:1(9Z)); CDP-DG(16:1(11Z)/23:1(11Z)); CDP-DG(16:1(11Z)/23:1(9Z)); CDP-DG(16:1(11Z)/24:0); CDP-DG(16:1(11Z)/24:1(11Z)); CDP-DG(16:1(11Z)/24:1(9Z)); CDP-DG(16:1(11Z)/25:0); CDP-DG(16:1(11Z)/25:1(11Z)); CDP-DG(16:1(11Z)/25:1(9Z)); CDP-DG(16:1(11Z)/26:0); CDP-DG(16:1(11Z)/26:1(11Z)); CDP-DG(16:1(11Z)/26:1(9Z)); CDP-DG(16:1(11Z)/27:0); CDP-DG(16:1(11Z)/27:1(11Z)); CDP-DG(16:1(11Z)/27:1(9Z)); CDP-DG(16:1(11Z)/28:0); CDP-DG(16:1(11Z)/28:1(11Z)); CDP-DG(16:1(11Z)/28:1(9Z)); CDP-DG(16:1(11Z)/29:0); CDP-DG(16:1(11Z)/30:0); CDP-DG(16:1(9Z)/16:1(11Z)); CDP-DG(16:1(9Z)/16:1(9Z)); CDP-DG(16:1(9Z)/18:0); CDP-DG(16:1(9Z)/18:1(11Z)); CDP-DG(16:1(9Z)/18:1(9Z)); CDP-DG(16:1(9Z)/20:0); CDP-DG(16:1(9Z)/20:1(11Z)); CDP-DG(16:1(9Z)/20:1(13Z)); CDP-DG(16:1(9Z)/22:0); CDP-DG(16:1(9Z)/22:1(9Z)); CDP-DG(16:1(9Z)/23:1(11Z)); CDP-DG(16:1(9Z)/23:1(9Z)); CDP-DG(16:1(9Z)/24:0); CDP-DG(16:1(9Z)/24:1(11Z)); CDP-DG(16:1(9Z)/24:1(9Z)); CDP-DG(16:1(9Z)/25:0); CDP-DG(16:1(9Z)/25:1(11Z)); CDP-DG(16:1(9Z)/25:1(9Z)); CDP-DG(16:1(9Z)/26:0); CDP-DG(16:1(9Z)/26:1(11Z)); CDP-DG(16:1(9Z)/26:1(9Z)); CDP-DG(16:1(9Z)/27:0); CDP-DG(16:1(9Z)/27:1(11Z)); CDP-DG(16:1(9Z)/27:1(9Z)); CDP-DG(16:1(9Z)/28:0); CDP-DG(16:1(9Z)/28:1(11Z)); CDP-DG(16:1(9Z)/28:1(9Z)); CDP-DG(16:1(9Z)/29:0); CDP-DG(16:1(9Z)/30:0); CDP-DG(18:0/18:0); CDP-DG(18:0/18:1(11Z)); CDP-DG(18:0/18:1(9Z)); CDP-DG(18:0/20:0); CDP-DG(18:0/20:1(11Z)); CDP-DG(18:0/20:1(13Z)); CDP-DG(18:0/22:0); CDP-DG(18:0/22:1(9Z)); CDP-DG(18:0/23:1(11Z)); CDP-DG(18:0/23:1(9Z)); CDP-DG(18:0/24:0); CDP-DG(18:0/24:1(11Z)); CDP-DG(18:0/24:1(9Z)); CDP-DG(18:0/25:0); CDP-DG(18:0/25:1(11Z)); CDP-DG(18:0/25:1(9Z)); CDP-DG(18:0/26:0); CDP-DG(18:0/26:1(11Z)); CDP-DG(18:0/26:1(9Z)); CDP-DG(18:0/27:0); CDP-DG(18:0/27:1(11Z)); CDP-DG(18:0/27:1(9Z)); CDP-DG(18:0/28:0); CDP-DG(18:0/28:1(11Z)); CDP-DG(18:0/28:1(9Z)); CDP-DG(18:0/29:0); CDP-DG(18:0/30:0); CDP-DG(18:1(11Z)/18:1(11Z)); CDP-DG(18:1(11Z)/18:1(9Z)); CDP-DG(18:1(11Z)/20:0); CDP-DG(18:1(11Z)/20:1(11Z)); CDP-DG(18:1(11Z)/20:1(13Z)); CDP-DG(18:1(11Z)/22:0); CDP-DG(18:1(11Z)/22:1(9Z)); CDP-DG(18:1(11Z)/23:1(11Z)); CDP-DG(18:1(11Z)/23:1(9Z)); CDP-DG(18:1(11Z)/24:0); CDP-DG(18:1(11Z)/24:1(11Z)); CDP-DG(18:1(11Z)/24:1(9Z)); CDP-DG(18:1(11Z)/25:0); CDP-DG(18:1(11Z)/25:1(11Z)); CDP-DG(18:1(11Z)/25:1(9Z)); CDP-DG(18:1(11Z)/26:0); CDP-DG(18:1(11Z)/26:1(11Z)); CDP-DG(18:1(11Z)/26:1(9Z)); CDP-DG(18:1(11Z)/27:0); CDP-DG(18:1(11Z)/27:1(11Z)); CDP-DG(18:1(11Z)/27:1(9Z)); CDP-DG(18:1(11Z)/28:0); CDP-DG(18:1(11Z)/28:1(11Z)); CDP-DG(18:1(11Z)/28:1(9Z)); CDP-DG(18:1(11Z)/29:0); CDP-DG(18:1(11Z)/30:0); CDP-DG(18:1(9Z)/18:1(11Z)); CDP-DG(18:1(9Z)/18:1(9Z)); CDP-DG(18:1(9Z)/20:0); CDP-DG(18:1(9Z)/20:1(11Z)); CDP-DG(18:1(9Z)/20:1(13Z)); CDP-DG(18:1(9Z)/22:0); CDP-DG(18:1(9Z)/22:1(9Z)); CDP-DG(18:1(9Z)/23:1(11Z)); CDP-DG(18:1(9Z)/23:1(9Z)); CDP-DG(18:1(9Z)/24:0); CDP-DG(18:1(9Z)/24:1(11Z)); CDP-DG(18:1(9Z)/24:1(9Z)); CDP-DG(18:1(9Z)/25:0); CDP-DG(18:1(9Z)/25:1(11Z)); CDP-DG(18:1(9Z)/25:1(9Z)); CDP-DG(18:1(9Z)/26:0); CDP-DG(18:1(9Z)/26:1(11Z)); CDP-DG(18:1(9Z)/26:1(9Z)); CDP-DG(18:1(9Z)/27:0); CDP-DG(18:1(9Z)/27:1(11Z)); CDP-DG(18:1(9Z)/27:1(9Z)); CDP-DG(18:1(9Z)/28:0); CDP-DG(18:1(9Z)/28:1(11Z)); CDP-DG(18:1(9Z)/28:1(9Z)); CDP-DG(18:1(9Z)/29:0); CDP-DG(18:1(9Z)/30:0); CDP-DG(20:0/20:0); CDP-DG(20:0/20:1(11Z)); CDP-DG(20:0/20:1(13Z)); CDP-DG(20:0/22:0); CDP-DG(20:0/22:1(9Z)); CDP-DG(20:0/23:1(11Z)); CDP-DG(20:0/23:1(9Z)); CDP-DG(20:0/24:0); CDP-DG(20:0/24:1(11Z)); CDP-DG(20:0/24:1(9Z)); CDP-DG(20:0/25:0); CDP-DG(20:0/25:1(11Z)); CDP-DG(20:0/25:1(9Z)); CDP-DG(20:0/26:0); CDP-DG(20:0/26:1(11Z)); CDP-DG(20:0/26:1(9Z)); CDP-DG(20:0/27:0); CDP-DG(20:0/27:1(11Z)); CDP-DG(20:0/27:1(9Z)); CDP-DG(20:0/28:0); CDP-DG(20:0/28:1(11Z)); CDP-DG(20:0/28:1(9Z)); CDP-DG(20:0/30:0); CDP-DG(20:1(11Z)/20:1(11Z)); CDP-DG(20:1(11Z)/20:1(13Z)); CDP-DG(20:1(11Z)/22:0); CDP-DG(20:1(11Z)/22:1(9Z)); CDP-DG(20:1(11Z)/23:1(11Z)); CDP-DG(20:1(11Z)/23:1(9Z)); CDP-DG(20:1(11Z)/24:0); CDP-DG(20:1(11Z)/24:1(11Z)); CDP-DG(20:1(11Z)/24:1(9Z)); CDP-DG(20:1(11Z)/25:0); CDP-DG(20:1(11Z)/25:1(11Z)); CDP-DG(20:1(11Z)/25:1(9Z)); CDP-DG(20:1(11Z)/26:0); CDP-DG(20:1(11Z)/26:1(11Z)); CDP-DG(20:1(11Z)/26:1(9Z)); CDP-DG(20:1(11Z)/27:0); CDP-DG(20:1(11Z)/27:1(11Z)); CDP-DG(20:1(11Z)/27:1(9Z)); CDP-DG(20:1(11Z)/28:0); CDP-DG(20:1(11Z)/28:1(11Z)); CDP-DG(20:1(11Z)/28:1(9Z)); CDP-DG(20:1(11Z)/30:0); CDP-DG(20:1(13Z)/20:1(11Z)); CDP-DG(20:1(13Z)/20:1(13Z)); CDP-DG(20:1(13Z)/22:0); CDP-DG(20:1(13Z)/22:1(9Z)); CDP-DG(20:1(13Z)/23:1(11Z)); CDP-DG(20:1(13Z)/23:1(9Z)); CDP-DG(20:1(13Z)/24:0); CDP-DG(20:1(13Z)/24:1(11Z)); CDP-DG(20:1(13Z)/24:1(9Z)); CDP-DG(20:1(13Z)/25:0); CDP-DG(20:1(13Z)/25:1(11Z)); CDP-DG(20:1(13Z)/25:1(9Z)); CDP-DG(20:1(13Z)/26:0); CDP-DG(20:1(13Z)/26:1(11Z)); CDP-DG(20:1(13Z)/26:1(9Z)); CDP-DG(20:1(13Z)/27:0); CDP-DG(20:1(13Z)/27:1(11Z)); CDP-DG(20:1(13Z)/27:1(9Z)); CDP-DG(20:1(13Z)/28:0); CDP-DG(20:1(13Z)/28:1(11Z)); CDP-DG(20:1(13Z)/28:1(9Z)); CDP-DG(20:1(13Z)/30:0); CDP-DG(22:0/22:0); CDP-DG(22:0/22:1(9Z)); CDP-DG(22:0/23:1(11Z)); CDP-DG(22:0/23:1(9Z)); CDP-DG(22:0/24:0); CDP-DG(22:0/24:1(11Z)); CDP-DG(22:0/24:1(9Z)); CDP-DG(22:0/25:0); CDP-DG(22:0/25:1(11Z)); CDP-DG(22:0/25:1(9Z)); CDP-DG(22:0/26:0); CDP-DG(22:0/26:1(11Z)); CDP-DG(22:0/26:1(9Z)); CDP-DG(22:0/28:0); CDP-DG(22:0/28:1(11Z)); CDP-DG(22:0/28:1(9Z)); CDP-DG(22:0/30:0); CDP-DG(22:1(9Z)/22:1(9Z)); CDP-DG(22:1(9Z)/23:1(11Z)); CDP-DG(22:1(9Z)/23:1(9Z)); CDP-DG(22:1(9Z)/24:0); CDP-DG(22:1(9Z)/24:1(11Z)); CDP-DG(22:1(9Z)/24:1(9Z)); CDP-DG(22:1(9Z)/25:0); CDP-DG(22:1(9Z)/25:1(11Z)); CDP-DG(22:1(9Z)/25:1(9Z)); CDP-DG(22:1(9Z)/26:0); CDP-DG(22:1(9Z)/26:1(11Z)); CDP-DG(22:1(9Z)/26:1(9Z)); CDP-DG(22:1(9Z)/28:0); CDP-DG(22:1(9Z)/28:1(11Z)); CDP-DG(22:1(9Z)/28:1(9Z)); CDP-DG(22:1(9Z)/30:0); CDP-DG(23:1(11Z)/23:1(11Z)); CDP-DG(23:1(11Z)/23:1(9Z)); CDP-DG(23:1(11Z)/24:0); CDP-DG(23:1(11Z)/24:1(11Z)); CDP-DG(23:1(11Z)/24:1(9Z)); CDP-DG(23:1(11Z)/25:0); CDP-DG(23:1(11Z)/25:1(11Z)); CDP-DG(23:1(11Z)/25:1(9Z)); CDP-DG(23:1(11Z)/27:0); CDP-DG(23:1(11Z)/27:1(11Z)); CDP-DG(23:1(11Z)/27:1(9Z)); CDP-DG(23:1(11Z)/29:0); CDP-DG(23:1(9Z)/23:1(11Z)); CDP-DG(23:1(9Z)/23:1(9Z)); CDP-DG(23:1(9Z)/24:0); CDP-DG(23:1(9Z)/24:1(11Z)); CDP-DG(23:1(9Z)/24:1(9Z)); CDP-DG(23:1(9Z)/25:0); CDP-DG(23:1(9Z)/25:1(11Z)); CDP-DG(23:1(9Z)/25:1(9Z)); CDP-DG(23:1(9Z)/27:0); CDP-DG(23:1(9Z)/27:1(11Z)); CDP-DG(23:1(9Z)/27:1(9Z)); CDP-DG(23:1(9Z)/29:0); CDP-DG(24:0/24:0); CDP-DG(24:0/26:0); CDP-DG(24:0/26:1(11Z)); CDP-DG(24:0/26:1(9Z)); CDP-DG(24:0/28:0); CDP-DG(24:0/28:1(11Z)); CDP-DG(24:0/28:1(9Z)); CDP-DG(24:1(11Z)/24:0); CDP-DG(24:1(11Z)/24:1(11Z)); CDP-DG(24:1(11Z)/24:1(9Z)); CDP-DG(24:1(11Z)/26:0); CDP-DG(24:1(11Z)/26:1(11Z)); CDP-DG(24:1(11Z)/26:1(9Z)); CDP-DG(24:1(11Z)/28:0); CDP-DG(24:1(11Z)/28:1(11Z)); CDP-DG(24:1(11Z)/28:1(9Z)); CDP-DG(24:1(9Z)/24:0); CDP-DG(24:1(9Z)/24:1(11Z)); CDP-DG(24:1(9Z)/24:1(9Z)); CDP-DG(24:1(9Z)/26:0); CDP-DG(24:1(9Z)/26:1(11Z)); CDP-DG(24:1(9Z)/26:1(9Z)); CDP-DG(24:1(9Z)/28:0); CDP-DG(24:1(9Z)/28:1(11Z)); CDP-DG(24:1(9Z)/28:1(9Z)); CDP-DG(25:0/25:0); CDP-DG(25:0/25:1(11Z)); CDP-DG(25:0/25:1(9Z)); CDP-DG(25:0/27:0); CDP-DG(25:0/27:1(11Z)); CDP-DG(25:0/27:1(9Z)); CDP-DG(25:1(11Z)/25:1(11Z)); CDP-DG(25:1(11Z)/25:1(9Z)); CDP-DG(25:1(11Z)/27:0); CDP-DG(25:1(11Z)/27:1(11Z)); CDP-DG(25:1(11Z)/27:1(9Z)); CDP-DG(25:1(9Z)/25:1(11Z)); CDP-DG(25:1(9Z)/25:1(9Z)); CDP-DG(25:1(9Z)/27:0); CDP-DG(25:1(9Z)/27:1(11Z)); CDP-DG(25:1(9Z)/27:1(9Z)); CDP-DG(26:0/26:1(11Z)); CDP-DG(26:0/26:1(9Z)); PG(10:0/20:0); PG(10:0/20:1(11Z)); PG(10:0/20:1(13Z)); PG(10:0/22:0); PG(10:0/22:1(11Z)); PG(10:0/22:1(9Z)); PG(10:0/23:1(11Z)); PG(10:0/23:1(9Z)); PG(10:0/24:0); PG(10:0/24:1(11Z)); PG(10:0/24:1(9Z)); PG(10:0/25:0); PG(10:0/25:1(11Z)); PG(10:0/25:1(9Z)); PG(10:0/26:0); PG(10:0/26:1(11Z)); PG(10:0/26:1(9Z)); PG(12:0/18:0); PG(12:0/18:1(11Z)); PG(12:0/18:1(9Z)); PG(12:0/20:0); PG(12:0/20:1(11Z)); PG(12:0/20:1(13Z)); PG(12:0/22:0); PG(12:0/22:1(11Z)); PG(12:0/22:1(9Z)); PG(12:0/23:1(11Z)); PG(12:0/23:1(9Z)); PG(12:0/24:0); PG(12:0/24:1(11Z)); PG(12:0/24:1(9Z)); PG(14:0/15:0); PG(14:0/16:0); PG(14:0/16:1(11Z)); PG(14:0/16:1(9Z)); PG(14:0/18:0); PG(14:0/18:1(11Z)); PG(14:0/18:1(9Z)); PG(14:0/20:0); PG(14:0/20:1(11Z)); PG(14:0/20:1(13Z)); PG(14:0/22:0); PG(14:0/22:1(11Z)); PG(14:0/22:1(9Z)); PG(14:1(11Z)/16:0); PG(14:1(11Z)/16:1(11Z)); PG(14:1(11Z)/16:1(9Z)); PG(14:1(11Z)/18:0); PG(14:1(11Z)/18:1(11Z)); PG(14:1(11Z)/18:1(9Z)); PG(14:1(11Z)/20:0); PG(14:1(11Z)/20:1(11Z)); PG(14:1(11Z)/20:1(13Z)); PG(14:1(11Z)/22:0); PG(14:1(11Z)/22:1(11Z)); PG(14:1(11Z)/22:1(9Z)); PG(14:1(9Z)/16:0); PG(14:1(9Z)/16:1(11Z)); PG(14:1(9Z)/16:1(9Z)); PG(14:1(9Z)/18:0); PG(14:1(9Z)/18:1(11Z)); PG(14:1(9Z)/18:1(9Z)); PG(14:1(9Z)/20:0); PG(14:1(9Z)/20:1(11Z)); PG(14:1(9Z)/20:1(13Z)); PG(14:1(9Z)/22:0); PG(14:1(9Z)/22:1(11Z)); PG(14:1(9Z)/22:1(9Z)); PG(15:0/15:0); PG(15:0/15:1(11Z)); PG(15:0/15:1(9Z)); PG(15:0/16:0); PG(15:0/16:1(11Z)); PG(15:0/16:1(9Z)); PG(15:0/18:0); PG(15:0/18:1(11Z)); PG(15:0/18:1(9Z)); PG(15:0/20:0); PG(15:0/20:1(11Z)); PG(15:0/20:1(13Z)); PG(15:1(11Z)/15:1(11Z)); PG(15:1(11Z)/15:1(9Z)); PG(15:1(11Z)/16:0); PG(15:1(11Z)/16:1(11Z)); PG(15:1(11Z)/16:1(9Z)); PG(15:1(11Z)/18:0); PG(15:1(11Z)/18:1(11Z)); PG(15:1(11Z)/18:1(9Z)); PG(15:1(11Z)/20:0); PG(15:1(11Z)/20:1(11Z)); PG(15:1(11Z)/20:1(13Z)); PG(15:1(9Z)/15:1(11Z)); PG(15:1(9Z)/15:1(9Z)); PG(15:1(9Z)/16:0); PG(15:1(9Z)/16:1(11Z)); PG(15:1(9Z)/16:1(9Z)); PG(15:1(9Z)/18:0); PG(15:1(9Z)/18:1(11Z)); PG(15:1(9Z)/18:1(9Z)); PG(15:1(9Z)/20:0); PG(15:1(9Z)/20:1(11Z)); PG(15:1(9Z)/20:1(13Z)); PG(16:0/16:0); PG(16:0/16:1(11Z)); PG(16:0/18:0); PG(16:0/18:1(11Z)); PG(16:0/20:0); PG(16:0/20:1(11Z)); PG(16:0/20:1(13Z)); PG(16:1(11Z)/16:1(11Z)); PG(16:1(11Z)/16:1(9Z)); PG(16:1(11Z)/18:0); PG(16:1(11Z)/18:1(11Z)); PG(16:1(11Z)/18:1(9Z)); PG(16:1(11Z)/20:0); PG(16:1(11Z)/20:1(11Z)); PG(16:1(11Z)/20:1(13Z)); PG(16:1(9Z)/16:1(11Z)); PG(14:0/14:0); PG(12:0/12:0); PG(10:0/10:0)

## Gene Ontology
Component: membrane; cell part
Function: transferase activity, transferring phosphorus-containing groups; phosphotransferase activity, for other substituted phosphate groups; catalytic activity; transferase activity
Process: organophosphate metabolic process; phospholipid metabolic process; phospholipid biosynthetic process; metabolic process

## References
PMID 9169867, PMID 9462830, PMID 9614098, PMID 9370334, PMID 14562106